Curated chemical-gene interactions, Comparative Toxicogenomics Database
Organism: Cyprinus carpio

The compound results in decreased expression of mRNA:
- CLDN2, OCLN, TGFB1, TJP1 (PMID 31887601)

The compound results in increased expression of mRNA:
- IL1B, TNF (PMID 31887601)

The compound results in increased expression of protein:
- IL1B, TNF (PMID 31887601)

The compound results in decreased activity of protein:
- CAT (PMID 31887601)

The compound results in decreased expression of protein:
- TGFB1 (PMID 31887601)

Effects on cell and tissue processes:
- the compound results in decreased glutathione peroxidase activity, in Intestines (PMID 31887601)
- the compound affects lipid catabolic process, in Intestines (PMID 31887601)
- [the compound affects lipid catabolic process] which results in increased abundance of Malondialdehyde, in Intestines (PMID 31887601)
- the compound affects reactive oxygen species metabolic process, in Intestines (PMID 31887601)
- [the compound affects reactive oxygen species metabolic process] which results in increased abundance of Reactive Oxygen Species, in Intestines (PMID 31887601)
- the compound results in decreased superoxide dismutase activity, in Intestines (PMID 31887601)

Compound: Trichlorfon (MeSH D014236)
